Candidate Homo sapiens genes, from OCR of the figure and alias matching: PARP1, ATM, ATR, BAX, SRC

Caption: Multiple CHK1 inhibitors promote compensatory activation of the RAS-SRC / MEK1/2 / ERK1/2 pathway. The survival pathway can be inhibited at various points along its course that reveals the true toxicity of CHK1 inhibitor exposure. Killing is mediated via the intrinsic / mitochondrial cell death pathway.
Paper: CHK1 Inhibitors in Combination Chemotherapy. Paul Dent, et al. Mol Interv. 2011 Apr;11(2):133-140. PMC3109860, F4
Pathway figure: CHK1 Inhibitors in Combination Chemotherapy
